Pathway figure: Schematic overview of RXR-RAR biology in human HSCs
Paper: Pharmacological Manipulation of the RAR/RXR Signaling Pathway Maintains the Repopulating Capacity of Hematopoietic Stem Cells in Culture. Rachid Safi, et al. Mol Endocrinol. 2009 Feb;23(2):188-201. PMC2646618, Figure 9
Candidate Homo sapiens genes, from OCR of the figure and alias matching: RXRG, ALDH1A1, RXRB, RXRA, RARA, RARG, RARB

Caption: Schematic overview of RXR-RAR biology in human HSCs. In the presence of a canonical agonist (ATRA), coactivators are recruited to the RAR-RXR heterodimer, resulting in transcriptional activation. Conversely, RAR antagonists such as Ro41-5253 recruit corepressors to the RAR-RXR complex, suppressing transcription. RXR-RAR inverse agonists such as LG1506 more potently promote the recruitment of corepressors to RXR-RAR, resulting in a super-repressed state of transcription.
